Pathway figure: PDLIM2 has an essential function in maintaining breast epithelial cell polarity at the level of feedback signaling through the B1-integrin–FAK–RhoA axis
Paper: Essential Function for PDLIM2 in Cell Polarization in Three-Dimensional Cultures by Feedback Regulation of the β1-Integrin–RhoA Signaling Axis. Ravi Kiran Deevi, et al. Neoplasia. 2014 May;16(5):422-431. PMC4198691, F6
Possible Homo sapiens genes, matched automatically to the figure's text: ACTG2, ACTA2, CFL1, ACTB, ROCK2, RHOA, ROCK1, ACTG1, CFL2, PDLIM2, DSTN, ACTC1, PTK2, ACTA1

Caption: PDLIM2 has an essential function in maintaining breast epithelial cell polarity at the level of feedback signaling through the β1-integrin–FAK–RhoA axis. Suppression of PDLIM2 expression prevents negative feedback control of FAK-ROCK-RhoA signaling downstream of β1-integrin resulting in hyperactivation of the pathway causing dysregulation of polarization, proliferation/apoptosis, cell-cell and cell-matrix adhesion, and loss of normal phenotype of breast epithelial cells.
